# KLK1
Organism: Homo sapiens
Protein name: Kallikrein-1

Receptors in cell-cell communication lists:
F2R (Proteinase-activated receptor 1): listed by CellChatDB v2; KLK signalling; secreted signaling; PMID 35102281, 33543017